A mathematical model

Compartments: plasma (size 4) NCIT:C13356, BTO:0000131; kidney (size 1.5) FMA:7203, BTO:0000671; urine (size 1) FMA:12274, NCIT:C13283

Species
- product P (plasma): symbol P_ext; in plasma; initial 0; NCIT:C51980
- product P (urine): symbol P_urine; in urine; initial 0; NCIT:C51980. Urinary species are in amounts.

Reactions
1. excretion P: product P (plasma) => product P (urine)
   rate = PEX_k * Vki * P_ext
   NCIT:C75913

Parameters
PEX_k (rate urinary excretion Pvastatin metabolites) = 1 1/min

This is Model for hepatic S -> P + T metabolism in the liver (SBML model, repository matthiaskoenig/sbmlutils).



Model for renal metabolism of product (P) encoded in SBML format.
The model consists of of a single kidney compartment which can excrete the product P.
version: 1
Changelog
version 1
initial model version
The content of this model has been carefully created in a manual research effort. This file has been created by Matthias König using sbmlutils. For questions contact [e-mail removed]. Copyright © 2024 Matthias König.
This work is licensed under a Creative Commons Attribution 4.0 International License.
Redistribution and use of any part of this model, with or without modification, are permitted provided that the following conditions are met:
Redistributions of this SBML file must retain the above copyright notice, this list of conditions and the following disclaimer.
Redistributions in a different form must reproduce the above copyright notice, this list of conditions and the following disclaimer in the documentation and/or other materials provided with the distribution.